MNXR166091: ornithine lipid N-methyltransferase

Reaction: 3 S-adenosyl-L-homocysteine + 3 H(+) + an N,N,N-trimethylornithine lipid = 3 S-adenosyl-L-methionine + an N(2)-[(3R)-3-(2-saturated-acyloxy)acyl]-L-ornithine lipid
Mass and charge balanced.
EC numbers: 2.1.1.344 (ornithine lipid N-methyltransferase)

The same reaction in each source database:
- Rhea 20461: an N(2)-[(3R)-3-(2-saturated-acyloxy)acyl]-L-ornithine lipid + 3 S-adenosyl-L-methionine = an N,N,N-trimethylornithine lipid + 3 S-adenosyl-L-homocysteine + 3 H(+)
